Captan
Rattus norvegicus, Comparative Toxicogenomics Database, MeSH D002215

Effects on cell and tissue processes:
- Captan results in decreased aldehyde dehydrogenase [NAD(P)+] activity, in Substantia Nigra, Neurons (PMID 24491970)
